CPD-20071 (cpd36597) in ModelSEED biochemistry

formula C153H252NO87P2R, charge -2; SMILES *O[C@@H]1[C@@H](O[C@@H]2[C@H](O)[C@@H](O[C@@H]3[C@H](O)[C@@H](O[C@@H]4[C@@H](O[C@@H]5[C@@H](O[C@@H]6[C@H](O)[C@@H](O[C@@H]7[C@H](O)[C@@H](O[C@@H]8[C@@H](O[C@@H]9[C@@H](O[C@@H]%10[C@H](O)[C@@H](O[C@@H]%11[C@H](O)[C@@H](O[C@@H]%12[C@@H](O[C@@H]%13[C@@H](O[C@@H]%14[C@H](O)[C@@H](O[C@@H]%15[C@H](O)[C@@H](O[C@H]%16[C@H](O)[C@@H](CO)O[C@H](OP(=O)([O-])OP(=O)([O-])OC/C=C(/C)CC/C=C(/C)CC/C=C(/C)CC/C=C(/C)CC/C=C(/C)CC/C=C(/C)CC/C=C(/C)CC/C=C(/C)CC/C=C(\C)CC/C=C(\C)CCC=C(C)C)[C@@H]%16NC(C)=O)O[C@H](CO)[C@H]%15O)O[C@H](CO)[C@H]%14O)O[C@H](CO)[C@@H](O)[C@@H]%13O)O[C@H](CO)[C@@H](O)[C@@H]%12O)O[C@H](CO)[C@H]%11O)O[C@H](CO)[C@H]%10O)O[C@H](CO)[C@@H](O)[C@@H]9O)O[C@H](CO)[C@@H](O)[C@@H]8O)O[C@H](CO)[C@H]7O)O[C@H](CO)[C@H]6O)O[C@H](CO)[C@@H](O)[C@@H]5O)O[C@H](CO)[C@@H](O)[C@@H]4O)O[C@H](CO)[C@H]3O)O[C@H](CO)[C@H]2O)O[C@H](CO)[C@@H](O)[C@@H]1O

Synonyms: [alpha-D-Man-(1->3)-alpha-D-Man-(1->3)-alpha-D-Man-(1->2)-alpha-D-Man-(1->2)]n-alpha-D-Man-(1->3)-alpha-D-Man-(1->3)-alpha-D-Man-(1->3)-alpha-D-GlcNAc-PP-Und

MetaCyc CPD-20071

Formed in:
- 4 GDP-mannose + alpha-D-Man-(1->3)-alpha-D-Man-(1->3)-alpha-D-Man-(1->2)-alpha-D-Man-(1->2)-alpha-D-Man-(1->3)-alpha-D-Man-(1->3)-alpha-Man-(1->3)-alpha-D-GlcNAc-diphospho-ditrans,octacis-undecaprenol <=> 4 GDP + 4 H+ + CPD-20071 (rxn41936, EC 2.4.1.dh)
Consumed in:
- 2 GDP-mannose + CPD-20071 <=> 2 GDP + 2 H+ + alpha-D-Man-(1->2)-alpha-D-Man-(1->2)-[alpha-D-Man-(1->3)-alpha-D-Man-(1->3)-alpha-D-Man-(1->2)-alpha-D-Man-(1->2)]n-alpha-D-Man-(1->3)-alpha-D-Man-(1->3)-alpha-D-Man-(1->3)-alpha-D-GlcNAc-diphospho-ditrans,octacis-undecaprenol (rxn43752)